Pyridoxal 5'-phosphate salvage in Shewanella baltica (strain OS185)

Class: Cofactor metabolism

Sub-pathway: pyridoxal 5'-phosphate from pyridoxamine 5'-phosphate
Step 1 of 1: Pyridoxine/pyridoxamine 5'-phosphate oxidase, gene pdxH (Shew185_1763), UniProt A6WM67, EC 1.4.3.5
  pyridoxamine 5'-phosphate + O2 + H2O = pyridoxal 5'-phosphate + H2O2 + NH4(+) [RHEA:15817]
  pyridoxine 5'-phosphate + O2 = pyridoxal 5'-phosphate + H2O2 [RHEA:15149]
  Cofactors: FMN
  Evidence for the pathway: by sequence model

Sub-pathway: pyridoxal 5'-phosphate from pyridoxine 5'-phosphate
Step 1 of 1: Pyridoxine/pyridoxamine 5'-phosphate oxidase, gene pdxH (Shew185_1763), UniProt A6WM67, EC 1.4.3.5
  pyridoxamine 5'-phosphate + O2 + H2O = pyridoxal 5'-phosphate + H2O2 + NH4(+) [RHEA:15817]
  pyridoxine 5'-phosphate + O2 = pyridoxal 5'-phosphate + H2O2 [RHEA:15149]
  Cofactors: FMN
  Evidence for the pathway: by sequence model
